Drug: Ulipristal (USAN/INN)
KEGG drug D09567

Properties:
  Formula: C28H35NO3
  Exact mass: 433.2617
  Mol weight: 433.58

Efficacy:
  Contraceptive, Progesterone receptor agonist/antagonist

Targets:
  NR3C3 (PGR)

Pathways of the targets:
  Oocyte meiosis (hsa04114)
  Progesterone-mediated oocyte maturation (hsa04914)
  Estrogen signaling pathway (hsa04915)

Classification:
  Anatomical Therapeutic Chemical (ATC) classification > G GENITO URINARY SYSTEM AND SEX HORMONES > G03 SEX HORMONES AND MODULATORS OF THE GENITAL SYSTEM > G03A HORMONAL CONTRACEPTIVES FOR SYSTEMIC USE > G03AD Emergency contraceptives > G03AD02 Ulipristal
  Anatomical Therapeutic Chemical (ATC) classification > G GENITO URINARY SYSTEM AND SEX HORMONES > G03 SEX HORMONES AND MODULATORS OF THE GENITAL SYSTEM > G03X OTHER SEX HORMONES AND MODULATORS OF THE GENITAL SYSTEM > G03XB Progesterone receptor modulators > G03XB02 Ulipristal
  Target-based classification of drugs > Nuclear receptors > Estrogen like receptors > 3-Ketosteroid receptor > NR3C3 (PGR)

Comment:
  ATC code: G03AD02 G03XB02
  Chemical structure group: DG00459
  Product (DG00459): D09687<US>

Cross-references:
  CAS: 159811-51-5
  PubChem: 124490307
  ChEBI: 177631
  LigandBox: D09567
